Candidate Mus musculus genes, from OCR of the figure and alias matching: nd, H6pd, Od, tp

Caption: Pathways are shown for (A) pentose phosphate pathway and (B) citrate cycle KEGG pathways found to be up-regulated from distinct directional GS analysis. The fold change (logarithmic transformed) for the relevant genes are also plotted with green and red representing increase and decrease, respectively.
Paper: Navigating oxygen deprivation: liver transcriptomic responses of the red eared slider turtle to environmental anoxia. Kyle K. Biggar, et al. PeerJ. 2019;7:e8144. PMC6883951, F5
Pathway figure: Navigating oxygen deprivation: liver transcriptomic responses of the red eared slider turtle to environmental anoxia
